Relations of Homo sapiens ZNF709 in Comparative Toxicogenomics Database, through Pathway Commons
Gene-to-gene relations here were derived automatically, often by joining two papers through a shared chemical. They need not mean that one gene acts on the other.

ZNF709 has its expression controlled by NOG [PMID 27188386].
ZNF709 is affected by O-methyleugenol [PMID 32234424]; acrylamide [PMID 32763439]; aristolochic acid A [PMID 33212167]; benzo[a]pyrene [PMID 27901495]; cadmium atom [PMID 24376830]; dorsomorphin [PMID 27188386]; formaldehyde [PMID 27905399]; methylmercury chloride [PMID 28001369]; phenylmercury acetate [PMID 27188386]; propanal [PMID 26079696]; sunitinib [PMID 31533062]; trichostatin A [PMID 24935251]; valproic acid [PMID 25979313, 26272509, 27188386, 28001369].